Exopolysaccharide biosynthesis in Sinorhizobium fredii (strain NBRC 101917 / NGR234)

Class: Glycan metabolism

Member: Transcriptional regulatory protein ChvI, gene chvI (NGR_c33930), UniProt P50351
  Cofactors: Mg(2+)
  Location: Cytoplasm
  Function: Member of a two-component regulatory system ChvG(ExoS)/ChvI involved in regulating the production of succinoglycan.
Member: Exopolysaccharide production repressor protein, gene exoX (NGR_b18280), UniProt P14185
  Location: Cell membrane; Multi-pass membrane protein
  Function: Inhibition of exopolysaccharide synthesis (EPS) and nodulation ability (NOD).
Member: Exopolysaccharide production protein ExoY, gene exoY (NGR_b18270), UniProt P14186
  Location: Cell membrane; Single-pass membrane protein
  Function: Needed for the addition of the first sugar (galactose) to the isoprenoid carrier. May function as a sugar transferase.
